Quercetin 3,4',7-trissulfate (cpd02425) in ModelSEED biochemistry

formula C15H6O16S3, charge -4, mass 539.0; SMILES O=c1c(OS(=O)(=O)[O-])c(-c2ccc(OS(=O)(=O)[O-])c(O)c2)oc2cc(OS(=O)(=O)[O-])cc([O-])c12; InChIKey OHGDJKUWKHBWFH-UHFFFAOYSA-J

Synonyms: quercetin 3, 4', 7-trisulfate; quercetin 3, 7, 4'-trisulfate; quercetin 3, 7, 4'-trisulphate; quercetin 3, 7, 4-trisulphate; quercetin 3,4',7-trisulfate; quercetin 3,7,4'-trisulfate

KEGG C03898; MetaCyc CPD-10893

Formed in:
- 3-phosphoadenylylsulfate + Quercetin 3,4'-bissulfate => Adenosine 3-5-bisphosphate + H+ + Quercetin 3,4',7-trissulfate (rxn04624, EC 2.8.2.28)
Consumed in:
- 3-phosphoadenylylsulfate + Quercetin 3,4',7-trissulfate => Adenosine 3-5-bisphosphate + H+ + quercetin 3, 7, 3', 4'-tetrasulfate (rxn20876)